MNXR109922: R05892

Reaction: Protoemetine = emetine
Not balanced or not checked.
Compounds:
- Protoemetine (MNXM1108079; chebi:8589), C19H27NO3, charge 0, SMILES CC[C@H]1CN2CCC3=C(C=C(OC)C(OC)=C3)[C@@H]2C[C@@H]1CC=O
- emetine (MNXM97514; chebi:149548), C29H42N2O4, charge 2, SMILES CC[C@H]1C[NH+]2CCC3=C(C=C(OC)C(OC)=C3)[C@@H]2C[C@@H]1C[C@H]1[NH2+]CCC2=CC(OC)=C(OC)C=C21

The same reaction in each source database:
- ModelSEED rxn04121 (R05892): Protoemetine = Emetine
